Curated chemical-gene interactions, Comparative Toxicogenomics Database
Organism: organism not stated

Interactions in context:
- the compound binds to and results in increased activity of OPRM1 protein (PMID 27192616)

Compound: tianeptine (MeSH C050504)
